NGF signaling pathway ( NGF signaling pathway )
Source: INOH, through Pathway Commons. Organism: Homo sapiens.
Pathway Commons derived these pairs by rule from the database's reactions. Any PMIDs belong to those reactions, and may not test the pair. Where INOH names a whole class, such as kinases, every member is listed, tested or not.

Relations between its molecules:
GTP affects ARAF [PMID 7758431, 11399424, 12461567, 15220003, 15221855, 15541651 and 5 more]; BRAF [PMID 1386920, 7758431, 8073291, 8601312, 9560161, 10976102 and 27 more]; RAF1 [PMID 1386920, 1639773, 1708096, 1990291, 1996324, 7758431 and 48 more].
diglyceride affects PRKCD [PMID 11399424, 11749377, 13678960, 16216232, 16678913].
HRAS changes the state of ARAF [PMID 7758431, 11399424, 12461567, 15220003, 15221855, 15541651 and 5 more]; BRAF [PMID 1386920, 7758431, 8073291, 8601312, 9560161, 11278445 and 39 more]; RAF1 [PMID 1386920, 1639773, 1708096, 1990291, 1996324, 7758431 and 49 more].
Each of KRAS, NRAS changes the state of ARAF [PMID 7758431, 11399424, 12461567, 15220003, 15221855, 15541651 and 5 more]; BRAF [PMID 1386920, 7758431, 8073291, 8601312, 9560161, 11278445 and 39 more]; RAF1 [PMID 1386920, 1639773, 1708096, 1990291, 1996324, 7758431 and 45 more].
NTRK1 changes the state of SHC1 [PMID 1604323, 7657612, 8155326, 8226808, 8384556, 9121430 and 18 more]; SHC2 [PMID 11399424, 12006576]; SHC3 [PMID 11399424, 11791173, 12006576, 16126371].
SOS1 changes the state of HRAS [PMID 1371879, 1377053, 1379346, 1460037, 1532814, 1549362 and 261 more]; KRAS [PMID 1371879, 1377053, 1460037, 1532814, 1569084, 1604323 and 153 more]; NRAS [PMID 1371879, 1377053, 1460037, 1532814, 1569084, 1604323 and 150 more].
SOS2 changes the state of HRAS [PMID 7513258, 7629138, 7731718, 8387483, 8479541, 8490966 and 25 more]; KRAS, NRAS [PMID 10446041, 11399424, 12461567, 15082862, 15110798, 15179030 and 10 more].
NTRK1 controls phosphorylation of SHC1 [PMID 7657612, 8155326, 8226808, 9121430, 9566877, 9710204 and 14 more]; SHC2 [PMID 11399424]; SHC3 [PMID 11399424, 11791173, 16126371].
1-phosphatidyl-1D-myo-inositol 4,5-bisphosphate is consumed under control of PLCG1 [PMID 1644792, 2167438, 7486687, 7607669, 7612006, 7633416 and 27 more].
1-phosphatidyl-1D-myo-inositol 4,5-bisphosphate is used to produce 1D-myo-inositol 1,4,5-trisphosphate [PMID 7486687, 10579907, 11399424, 11672421, 11752597, 13678960 and 5 more]; diglyceride [PMID 1644792, 2167438, 7486687, 7607669, 7612006, 7633416 and 28 more].
PLCG1 controls production of 1D-myo-inositol 1,4,5-trisphosphate [PMID 1319997, 1708307, 2558572, 3144974, 7486687, 8050374 and 34 more]; diglyceride [PMID 1644792, 2167438, 7486687, 7607669, 7612006, 7612269 and 31 more].
Found in complexes with one another: GRB2, NGF, NTRK1, SHC1, SOS1 [PMID 7556090, 8112292, 9489702, 9716598, 10490030, 11071869 and 8 more].
Found in complexes with one another: GRB2, NGF, NTRK1, SHC2, SOS1 [PMID 11377828, 16621671].
Found in complexes with one another: GRB2, NGF, NTRK1, SHC3, SOS1 [PMID 11377828, 16621671].
Found in complexes with one another: HRAS, SOS1 [PMID 9690470, 12628188, 14681455, 15507210, 15689573, 24550516 and 1 more].
Found in complexes with one another: KRAS, SOS1 [PMID 15689573].
Found in complexes with one another: NRAS, SOS1 [PMID 15689573].
Found in complexes with one another: GRB2, NGF, NTRK1, SHC1, SOS2 [PMID 11377828, 15220003, 15689573, 16621671, 16998536, 17097148 and 1 more].
Found in complexes with one another: SHC2, SOS2 [PMID 11377828, 16621671].
Found in complexes with one another: SHC3, SOS2 [PMID 11377828, 16621671].
Found in complexes with one another: HRAS, SOS2 [PMID 15689573].
Found in complexes with one another: KRAS, SOS2 [PMID 15689573].
Found in complexes with one another: NRAS, SOS2 [PMID 15689573].
Found in complexes with one another: NGF, NTRK1, PLCG1.

Genes (16): ARAF, BRAF, GRB2, HRAS, KRAS, NGF, NRAS, NTRK1, PLCG1, PRKCD, RAF1, SHC1, SHC2, SHC3, SOS1, SOS2
Small molecules (4): 1-phosphatidyl-1D-myo-inositol 4,5-bisphosphate; 1D-myo-inositol 1,4,5-trisphosphate; GTP; diglyceride